Reactions and enzymes of one metabolic pathway
1. oxaloacetate = pyruvate + CO2
   enzyme: oxaloacetate decarboxylase (EC 4.1.1.112) [Homo sapiens FAHD1; Mus musculus Fahd1; Saccharomyces cerevisiae S288C YER010C; Escherichia coli K-12 eda; Arabidopsis thaliana At3g02770, At5g16450, At5g56260; Bacillus subtilis subsp. subtilis str. 168 yisK]; phosphoenolpyruvate carboxykinase (GTP) (EC 4.1.1.32) [Homo sapiens PCK1, PCK2; Mus musculus Pck1, Pck2]; 4-hydroxy-2-oxoheptanedioate aldolase (EC 4.1.2.52); 4-Hydroxy-2-oxoglutarate aldolase (EC 4.1.3.16) [Homo sapiens HOGA1; Mus musculus Hoga1]; 4-hydroxy-4-methyl-2-oxoglutarate aldolase (EC 4.1.3.17) [Saccharomyces cerevisiae S288C YER010C; Arabidopsis thaliana At3g02770, At5g16450, At5g56260]; 4-hydroxy-2-oxovalerate aldolase (EC 4.1.3.39) [Escherichia coli K-12 mhpE]; (4S)-4-hydroxy-2-oxoglutarate aldolase (EC 4.1.3.42) [Escherichia coli K-12 eda]; 4-hydroxy-2-oxohexanoate aldolase (EC 4.1.3.43); cystathionine gamma-lyase (EC 4.4.1.1) [Homo sapiens CTH; Mus musculus Cth; Saccharomyces cerevisiae S288C CYS3; Arabidopsis thaliana DES1; Bacillus subtilis subsp. subtilis str. 168 mccB]; oxaloacetate decarboxylase (Na+ extruding) (EC 7.2.4.2); malate dehydrogenase (oxaloacetate-decarboxylating) (EC 1.1.1.38) [Homo sapiens ME2; Mus musculus Me2; Saccharomyces cerevisiae S288C MAE1; Escherichia coli K-12 maeA; Bacillus subtilis subsp. subtilis str. 168 mleA, maeA, malS]; malate dehydrogenase (oxaloacetate-decarboxylating) (NADP+) (EC 1.1.1.40) [Homo sapiens ME3, ME1; Mus musculus Me3, Me1; Escherichia coli K-12 maeB; Arabidopsis thaliana NADP-ME1, NADP-ME2, NADP-ME3, NADP-ME4; Bacillus subtilis subsp. subtilis str. 168 ytsJ]
   note: natural substrates
   ids: KEGG R00217; MetaCyc OXALODECARB-RXN; SABIO-RK 149; BRENDA BR289
2. 2-oxo-2H-pyran-4,6-dicarboxylate + H2O = (1E)-4-oxobut-1-ene-1,2,4-tricarboxylate
   enzyme: 2-pyrone-4,6-dicarboxylate lactonase (EC 3.1.1.57)
   note: natural substrates
   ids: KEGG R04277; MetaCyc RXN-2462; BRENDA BR47925
3. 3-O-methylgallate + tetrahydrofolate = gallate + 5-methyltetrahydrofolate
   enzyme: vanillate/3-O-methylgallate O-demethylase (EC 2.1.1.341)
   note: natural substrates
   ids: KEGG R09271; MetaCyc RXN-10892; BRENDA BR52054
4. syringate + tetrahydrofolate = 3-O-methylgallate + 5-methyltetrahydrofolate
   enzyme:  (EC 2.1.1); vanillate/3-O-methylgallate O-demethylase (EC 2.1.1.341)
   note: syringate O-demethylase, desA; natural substrates
   ids: KEGG R09270; MetaCyc RXN-10890; BRENDA BS438468
5. 3-O-Methylgallate + Oxygen <=> 2-Pyrone-4,6-dicarboxylate + Methanol
   enzyme:  (EC 1.13.11); protocatechuate 4,5-dioxygenase (EC 1.13.11.8)
   note: natural substrates
   ids: KEGG R04280; MetaCyc METHYLGALLATE-RXN
6. 3-O-Methylgallate + Oxygen <=> 4-Carboxy-2-hydroxy-6-methoxy-6-oxohexa-2,4-dienoate
   enzyme: no enzyme assigned;  (EC 1.13.11); protocatechuate 4,5-dioxygenase (EC 1.13.11.8)
   note: 3-O-methylgallate 3,4-dioxygenase, desZ; natural substrates
   ids: KEGG R09272; MetaCyc RXN-10889
7. (1E)-4-oxobut-1-ene-1,2,4-tricarboxylate = (1E,3E)-4-hydroxybuta-1,3-diene-1,2,4-tricarboxylate
   enzyme: 4-oxalomesaconate tautomerase (EC 5.3.2.8)
   note: natural substrates
   ids: KEGG R07839; MetaCyc RXN-9983; BRENDA BR49625
8. 4-carboxy-2-hydroxy-6-methoxy-6-oxohexa-2,4-dienoate + H2O = (1Z,3Z)-4-hydroxybuta-1,3-diene-1,2,4-tricarboxylate + methanol + H+
   enzyme:  (EC 3.1.1)
   note: natural substrates
   ids: MetaCyc RXN-10893
9. (1Z,3Z)-4-hydroxybuta-1,3-diene-1,2,4-tricarboxylate = (1E,3E)-4-hydroxybuta-1,3-diene-1,2,4-tricarboxylate
   enzyme:  (EC 5.2.1)
   note: natural substrates
   ids: MetaCyc RXN-13747
Gene names in square brackets are Swiss-Prot proteins with that EC number.

Pathway: syringate degradation (MetaCyc pathway; reactions matched in BKMS-react)